Pathway figure: Selectins in cancer immunity
Paper: Selectins in cancer immunity. Lubor Borsig. Glycobiology. 2018 Aug 31;28(9):648-655. PMC6711759, F2
Candidate Mus musculus genes, from OCR of the figure and alias matching: ras, Apk, Apc

Caption: L-selectin binding to ligands causes selectin clustering, which induces receptor tyrosine and serine phosphorylation and activation of the ERM proteins. This leukocyte activation further results in: 1 integrin activation through MAPK kinase; 2 leukocyte degranulation, particularly by neutrophils; 3 activation of the ras pathway; 4 L-selectin shedding, which modulates immune responsiveness of leukocytes.
